Organism: Bos taurus
Type: enzyme
General function: Involved in nucleic acid binding

Associated metabolites
trans-Aconitic acid; Zinc

Protein: LOC100124497 protein (gene LOC100124497, UniProt A6QPF7, BMDBP01803)